Curated chemical-gene interactions, Comparative Toxicogenomics Database
Organism: Ovis aries

The compound results in increased expression of protein:
- DRD1, SLC9A3 (PMID 16638587)
- ACE (PMID 19047579)
- NR3C1 (PMID 15928026)

The compound results in increased expression of mRNA:
- DRD1, SLC9A3 (PMID 16638587)
- DYNLT3, RCAN1 (PMID 12844343)

The compound results in decreased expression of protein:
- ACE2 (PMID 19047579)
- AGTR2 (PMID 16638587)

The compound results in decreased expression of mRNA:
- AGTR2 (PMID 16638587)

The compound results in increased activity of protein:
- G6PC1 (PMID 15928026)

Interactions in context:
- the compound inhibits the reaction [lipopolysaccharide, E coli O55-B5 results in decreased expression of BMP4 protein] (PMID 22693607)
- nimesulide inhibits the reaction [the compound results in increased expression of DYNLT3 mRNA] (PMID 12844343)
- nimesulide inhibits the reaction [the compound results in increased expression of RCAN1 mRNA] (PMID 12844343)
- the compound inhibits the reaction [lipopolysaccharide, E coli O55-B5 results in decreased expression of SHH mRNA] (PMID 22693607)

Effects on cell and tissue processes:
- the compound results in increased regulation of blood pressure, in Cardiovascular System (PMID 19047579)

Compound: Betamethasone (MeSH D001623)
